ARL2: innate immunity interactions
Curated in InnateDB. Organism: Homo sapiens.

- ARL2 interacts with ARL2BP (physical association). two hybrid, PMID 25416956
- ARL2 interacts with PDE6D (physical association). two hybrid, PMID 21516116; two hybrid, PMID 25416956
- ARL2 interacts with TBL1XR1 (physical association). two hybrid, PMID 25416956
- ARL2 interacts with UNC119 (physical association). affinity chromatography technology, PMID 12527357; two hybrid, PMID 25416956